Beta-alanine betaine biosynthesis

Organism: Oryza sativa
Source: Plant Reactome R-OSA-1119528; GO: amino-acid betaine biosynthetic process (GO:0006578)

β-Alanine (β–Ala) betaine is an osmoprotective compound accumulated by many plants, bacteria, and marine algae. It is quaternary ammonium compounds (QACs) accumulated in response to abiotic stresses such as drought and salinity (Gorham, 1995). QACs also stabilize enzymes and membranes. The synthetic pathway to glycine betaine, the most common QAC, therefore has been the target of recent metabolic engineering efforts to improve plant stress tolerance (McNeil et al., 1999; Sakamoto and Murata, 2000). However, these efforts have met with only limited success due to metabolic constraints on the availability of the precursor choline (Hayashi et al., 1997; Nuccio et al., 1998; Huang et al., 2000). The beta-alanine betaine biosynthesis pathway in Limonium latifolium requires three rounds of N-methylation, each of which is performed by the same N-methyltransferase encoded by the BANMT1 gene. The enzyme converts each methyl acceptor (beta-alanine, N-methyl-beta-alanine and N,N-dimethyl-beta-alanine) with similar catalytic efficiency (Rathinasabapathi et al., 2001). Most members of the highly stress-tolerant plant family Plumbaginaceae accumulate beta-alanine betaine as osmoprotectant. Its potential role in plant tolerance to salinity and hypoxia makes it an interesting target for metabolic engineering.
Data source: RiceCyc
Evidence (PubMed): 11457974, 12857843, 10444077, 10712538, 10938798, 9881168, 9263456

Part of: Amino acid biosynthesis

Steps in order:

Step 1: Beta-alanine methylation
Equation: AdoMet + b-Ala -> N-methyl-beta-alanine + AdoHcy
Location: cytosol
Enzyme or catalyst: O-methyltransferase (NANMT1), amine N-methyltransferase activity (EC 2.1.1.49)
Beta-alanine betaine synthesis proceeds sequentially via N-methyl and N,N-dimethyl b-alanines suggesting the participation of N-methyltransferase catalyzing all three reactions.
Where:
  AdoMet = S-adenosyl-L-methionine zwitterion
  b-Ala = beta-alanine zwitterion
  AdoHcy = S-adenosyl-L-homocysteine zwitterion
Follows, from another pathway: Conversion of 3-aminopropionaldehyde to beta-alanine (in Beta-alanine biosynthesis I)
Next: step 2

Step 2: N-methyl-beta-alanine methylation
Equation: N-methyl-beta-alanine + AdoMet -> N,N-dimethyl-beta-alanine + AdoHcy
Location: cytosol
Enzyme or catalyst: O-methyltransferase (NANMT1), amine N-methyltransferase activity (EC 2.1.1.49)
Beta-alanine betaine synthesis proceeds sequentially via N-methyl and N,N-dimethyl b-alanines suggesting the participation of N-methyltransferase catalyzing all three reactions.
Evidence (PubMed): 12857843, 11457974
Next: step 3

Step 3: beta-alanine-betaine biosynthesis
Equation: N,N-dimethyl-beta-alanine + AdoMet -> beta-alanine betaine + AdoHcy
Location: cytosol
Enzyme or catalyst: O-methyltransferase (NANMT1), amine N-methyltransferase activity (EC 2.1.1.49)
Beta-alanine betaine synthesis proceeds sequentially via N-methyl and N,N-dimethyl b-alanines suggesting the participation of N-methyltransferase catalyzing all three reactions.

Genes (1): NANMT1